CDK2
Mus musculus, iPTMnet

Note: the organism is that of the substrates

Substrates (phosphorylation sites) (6):
- Cables1 (CDK5 and Abl enzyme substrate 1): S274 (UniProt); PMID 11733001
- Cdkn1b (cyclin dependent kinase inhibitor 1B): T187 (UniProt); PMID 9399644
- Cdx2 (caudal type homeobox 2): S281 (UniProt); PMID 16027724
- Cebpb (CCAAT/enhancer binding protein beta): T188 (UniProt); PMID 15985551
- Foxp3 (forkhead box P3): S19 (UniProt); T175 (UniProt); PMID 23853094
- Pml (promyelocytic leukemia): S528 (UniProt); PMID 19131326
